beta-D-glucosyl-(1->3)-O-chenodeoxycholate (cpd38234) in ModelSEED biochemistry

formula C30H49O9, charge -1; SMILES C[C@H](CCC(=O)[O-])[C@H]1CC[C@H]2[C@@H]3[C@H](O)C[C@@H]4C[C@H](O[C@@H]5O[C@H](CO)[C@@H](O)[C@H](O)[C@H]5O)CC[C@]4(C)[C@H]3CC[C@]12C; InChIKey QRLIJDGVRXVHQD-UVMPBBQUSA-M

Synonyms: (3alpha,5beta,7alpha)-3-(beta-D-glucopyranosyloxy)-7-hydroxycholan-24-oate; 3alpha,7alpha-dihydroxy-5beta-cholan-24-oate 3-O-(beta-D-glucoside) (1-); 3beta-D-glucosido-chenodeoxycholate(1-); CDCA 3-glucoside(1-)

ChEBI 142610

Formed in:
- Chenodiol + Dolichyl beta-D-glucosyl phosphate <=> H+ + Dolichyl phosphate + beta-D-glucosyl-(1->3)-O-chenodeoxycholate (rxn54612)
- Chenodiol + 1-O-n-octyl-beta-D-glucopyranoside <=> 1-Octanol + beta-D-glucosyl-(1->3)-O-chenodeoxycholate (rxn54613)
Consumed in:
- H2O + beta-D-glucosyl-(1->3)-O-chenodeoxycholate => D-Glucose + Chenodiol (rxn54449)